Working model of FGF3 on the guidance of TCAs in the thalamus
Direct and Indirect Downstream Pathways That Regulate Repulsive Guidance Effects of FGF3 on Developing Thalamocortical Axons. Kejuan Li, et al. Int J Mol Sci. 2025 Aug;26(15). PMC12347462, F7

Working model of FGF3 on the guidance of TCAs in the thalamus. (A) FGF3 acts directly to regulate the turning of dorsal TCAs, which may be achieved by regulating the reorganization of PC-PLC downstream cytoskeletal actin. FGF3 is enriched in the ventral hypothalamus, potentially affecting expression levels of Slit1 activity by the PI3K pathway, and thus indirectly regulates the pathfinding of TCAs. (B) Schematic details the PC-PLC pathway activated by FGFR1 and FGF3, depicting components like PLC, DAG, IP3, PKC, and unresolved links to Rho and GTP. (C) Schematic depicts the indirect PI3K pathway, where FGFR1/FGF3 trigger signaling through molecules like SHP2, GRB2, etc., ultimately affecting Slit1, and cytoskeleton regulatory protein Rac. TH: thalamus; PT: prethalamus; HT: hypothalamus; T: telencephalon; ZLI: zona limitans intrathalamica; FGF: fibroblast growth factor; FGFR: fibroblast growth factor receptor; PC: phosphatidylcholine; PLC: phospholipase C; PLCγ: phospholipase C gamma; PI3K: phosphoinositide 3 kinase; PIP2: phosphatidylinositol 4,5-bisphosphate; DAG: diacylglycerol; IP3: inositol 1,4,5-trisphosphate; PCho: phosphocholine; PKC: protein kinase C; SHP2: Src homology 2 domain-containing protein tyrosine phosphatase 2; FRS2α: fibroblast growth factor receptor substrate 2 alpha; GRB2: growth factor receptor-bound protein 2; CRKL: CRK-like proto-oncogene; GAB1: Grb2-associated binding protein 1; cCOMPASS: catalytically active COMPASS; mTORC2: mammalian target of rapamycin complex 2; AKT: protein kinase B; Robo: Roundabout; red ×: the assumed pathway does not exist; red ?: probable pathways

Automatic matches of the figure's words to Homo sapiens gene names (unchecked): SLIT1, FGF3, FGFR1, HT, PC, RHO, CRKL, GAB1
